MNXR102542: Poly glutamate synthesis Reaction

Reaction: D-glutamate + ATP = ADP + Poly-gamma-D-glutamate + phosphate
Not balanced or not checked.

The same reaction in each source database:
- BiGG PGLUSYN (Poly glutamate synthesis Reaction): ADP C10H12N5O10P2 + Phosphate + Poly-gamma-D-glutamate = ATP C10H12N5O13P3 + D-Glutamate
